Nature vs. Nurture: The Two Opposing Behaviors of Cytotoxic T Lymphocytes in the Tumor Microenvironment
Nature vs. Nurture: The Two Opposing Behaviors of Cytotoxic T Lymphocytes in the Tumor Microenvironment. Nagaja Capitani, et al. Int J Mol Sci. 2021 Oct;22(20):11221. PMC8540886, F2

The cytotoxic immune synapse. Upon TCR recognition of tumoral antigens, CD8+ T cells activate cytotoxic mechanisms to kill target cells. The two classical cytotoxic mechanisms are represented by the release of cytotoxic granules (CGs), with perforin and granzymes released into the synaptic cleft, and the Fas/FasL pathway. Together with these well-characterized mechanisms of cytotoxicity, a new mechanism based on SMAP release contributes to tumoral cell killing. Signals triggered by the inhibitory receptors CTLA-4, PD-1, LAG-3 and TIM-3 antagonize TCR-dependent signaling, causing abnormalities in IS assembly and dysfunctions in the lytic granule transport and release.

Candidate Homo sapiens genes, from OCR of the figure and alias matching: FAS, GZMB, PRF1, SRGN, APC, LAG3, CD86, CD80, CD28
Candidate Mus musculus genes, from OCR of the figure and alias matching: Fas, Fasl, Gzmb, Prf1, Srgn, Apc, Tsp1, ag, Cd86, Cd80, Cd28
